Xanthan Biosynthesis in Xanthomonas oryzae
Subsystem of Konduru2020 - Genome-scale metabolic reconstruction and in silico analysis of rice leaf blight pathogen, Xanthomonas oryzae (BioModels MODEL1912100001), a genome-scale metabolic model of Xanthomonas oryzae. It holds 10 reactions and 8 genes.

reaction | equation | compartment | EC | gene rule | PMID
UDPPGPT | Undecaprenyl phosphate + UDPglucose => a-D-glucopyranosyl-diphosphoundecaprenol + UMP | cytosol or cell or cytosol | 2.7.8.31 | XOO3177 | -
GPDPUDPGT | a-D-glucopyranosyl-diphosphoundecaprenol + UDPglucose => b-D-glucosyl-(1,4)-a-D-glucosyl-diphosphoundecaprenol + H+ + UDP | cytosol or cell or cytosol | 2.4.1.- | XOO3168 | -
GMCBDPMT | GDP-D-mannose + b-D-glucosyl-(1,4)-a-D-glucosyl-diphosphoundecaprenol => GDP + H+ + a-D-mannosyl-(1,3)-b-D-glucosyl-(1,4)-a-D-glucosyl-diphosphoundecaprenol | cytosol or cell or cytosol | 2.4.1.252 | XOO3173 | -
MGGDPUT | a-D-mannosyl-(1,3)-b-D-glucosyl-(1,4)-a-D-glucosyl-diphosphoundecaprenol + UDP-D-glucuronate => b-D-glucuronate-(1,2)-a-D-mannosyl-(1,3)-b-D-glucosyl-(1,4)-a-D-glucosyl-diphosphoundecaprenol + H+ + UDP | cytosol or cell or cytosol | 2.4.1.264 | XOO3170 | -
GMGGDPUMT | GDP-D-mannose + b-D-glucuronate-(1,2)-a-D-mannosyl-(1,3)-b-D-glucosyl-(1,4)-a-D-glucosyl-diphosphoundecaprenol => GDP + H+ + D-Man-b-(1->4)-GlcA-b-(1_>2)-D-Man-a-(1->3)-D-Glc-b-(1->4)-D-Glc-a-1-diphospho-ditrans,octacis-undecaprenol | cytosol or cell or cytosol | 2.4.1.251 | XOO3172 | -
MGMGUMT | Acetyl-CoA + D-Man-b-(1->4)-GlcA-b-(1_>2)-D-Man-a-(1->3)-D-Glc-b-(1->4)-D-Glc-a-1-diphospho-ditrans,octacis-undecaprenol => CoA + D-Man-b-(1->4)-GlcA-b-(1->2)-6-O-acetyl-D-Man-a-(1->3)-D-Glc-b-(1->4)-D-Glc-a-1-diphospho-ditrans,octacis-undecaprenol | cytosol or cell or cytosol | - | XOO3175 | -
XANKPT | D-Man-b-(1->4)-GlcA-b-(1->2)-6-O-acetyl-D-Man-a-(1->3)-D-Glc-b-(1->4)-D-Glc-a-1-diphospho-ditrans,octacis-undecaprenol + Phosphoenolpyruvate => 4,6-CH3(COO-)C-D-Man-b-(1->4)-GlcA-b-(1->2)-6-O-acetyl-D-Man-a-(1->3)-D-Glc-b-(1->4)-D-Glc-a-1-diphospho-ditrans,octacis-undecaprenol + Phosphate | cytosol or cell or cytosol | 2.5.1.95 | XOO3169 | -
XANTF1 | 4,6-CH3(COO-)C-D-Man-b-(1->4)-GlcA-b-(1->2)-6-O-acetyl-D-Man-a-(1->3)-D-Glc-b-(1->4)-D-Glc-a-1-diphospho-ditrans,octacis-undecaprenol => Phosphate + Undecaprenyl phosphate + Xanthan | cytosol or cell or cytosol | - | - | -
MGMGDUMT | Acetyl-CoA + D-Man-b-(1->4)-GlcA-b-(1->2)-6-O-acetyl-D-Man-a-(1->3)-D-Glc-b-(1->4)-D-Glc-a-1-diphospho-ditrans,octacis-undecaprenol => CoA + N-acetyl-b-D-mannosyl-(1,4)-b-D-glucoronate-(1,2)-a-N-acetyl-D-mannosyl-(1,3)-b-D-glucosyl-(1,4)-a-D-glucosyl-diphosphoundecaprenol | cytosol or cell or cytosol | - | XOO3174 | -
XANTF2 | N-acetyl-b-D-mannosyl-(1,4)-b-D-glucoronate-(1,2)-a-N-acetyl-D-mannosyl-(1,3)-b-D-glucosyl-(1,4)-a-D-glucosyl-diphosphoundecaprenol => 2 H+ + Undecaprenyl phosphate + Xanthan | cytosol or cell or cytosol | - | - | - Closed in the default model.

Genes: XOO3177, XOO3170, XOO3173, XOO3172, XOO3169, XOO3168, XOO3175, XOO3174